Left side:
- (15Z)-tetracosenamide [nervonamide]: CHEBI:146166; formula C24H47NO, charge 0; SMILES CCCCCCCC/C=C\CCCCCCCCCCCCCC(N)=O
- H2O [water]: CHEBI:15377; formula H2O, charge 0; SMILES O
Right side:
- (15Z)-tetracosenoate: CHEBI:32392; formula C24H45O2, charge -1; SMILES CCCCCCCC/C=C\CCCCCCCCCCCCCC(=O)[O-]
- NH4(+) [ammonium]: CHEBI:28938; formula H4N, charge 1; SMILES [NH4+]
Reaction SMILES (left to right): CCCCCCCC/C=C\CCCCCCCCCCCCCC(N)=O.[H]O[H]>>CCCCCCCC/C=C\CCCCCCCCCCCCCC(=O)[O-].[H][N+]([H])([H])[H]
Status: approved, chemically balanced.

Enzymes curated in Swiss-Prot (4 proteins, 4 organisms):
- Rattus norvegicus (Rat): Faah, Fatty-acid amide hydrolase 1 (P97612; physiological direction left-to-right; experimental; PMID:11128635)
- Homo sapiens (Human): FAAH, Fatty-acid amide hydrolase 1 (O00519; physiological direction left-to-right; by similarity)
- Mus musculus (Mouse): Faah, Fatty-acid amide hydrolase 1 (O08914; physiological direction left-to-right; by similarity)
- Sus scrofa (Pig): FAAH, Fatty-acid amide hydrolase 1 (Q9TUI8; physiological direction left-to-right; by similarity)

Literature: PMID:11128635

These participants make up RHEA:63028: (15Z)-tetracosenamide + H2O = (15Z)-tetracosenoate + NH4(+)
Specific form of: a fatty acylamide + H2O = a fatty acid + NH4(+) (RHEA:63032)
